Relations of Homo sapiens ROR1 in Comparative Toxicogenomics Database, through Pathway Commons
Pathway Commons computed the links between genes from records about chemicals. Many just mean that two genes share a chemical or a treatment in the cited papers.

ROR1 has its expression controlled by INS [PMID 28628672]; NOG [PMID 27188386]; TGFB1 [PMID 30165855].
ROR1 is affected by 17beta-estradiol [PMID 22574217, 30165855]; 17beta-hydroxy-5alpha-androstan-3-one [PMID 29581250]; 2,3,7,8-tetrachlorodibenzodioxine [PMID 20106945, 21632981]; 3-isobutyl-1-methyl-7H-xanthine [PMID 16997883, 28628672]; 4,4'-sulfonyldiphenol [PMID 28628672]; 8-Br-cAMP [PMID 16997883, 22079614]; Arsenic [PMID 25304211]; CGP 52608 [PMID 28238834]; Dasatinib [PMID 20579391]; N,N,N',N'-tetrakis(2-pyridylmethyl)ethylenediamine [PMID 12756304]; acrylamide [PMID 30807115, 32763439]; aflatoxin B1 [PMID 19770486, 21641981]; aflatoxin M1 [PMID 30928695]; all-trans-retinoic acid [PMID 23724009]; aristolochic acid A [PMID 33212167]; benzo[a]pyrene [PMID 19770486, 20713471, 21871943, 22316170, 26238291, 27901495]; benzo[a]pyrene diol epoxide I [PMID 19150397]; bisphenol A [PMID 28628672]; bisphenol F [PMID 28628672]; butanal [PMID 26079696]; calcitriol [PMID 16002434]; cisplatin [PMID 19561079]; copper(II) oxide [PMID 22077320]; copper(II) sulfate [PMID 19549813]; cylindrospermopsin [PMID 24921660].
ROR1 is affected by dexamethasone [PMID 16997883, 23946490, 25047013, 28628672]; dioxygen [PMID 26516004]; dorsomorphin [PMID 27188386]; doxorubicin [PMID 29803840]; entinostat [PMID 26272509, 27188386]; ethyl methanesulfonate [PMID 23649840]; fonofos [PMID 22847954]; formaldehyde [PMID 23416264, 23649840, 27664576]; fulvestrant [PMID 31601247]; hydroquinone [PMID 31256213]; indometacin [PMID 28628672]; isotretinoin [PMID 20436886]; melphalan [PMID 22363485]; methyl methanesulfonate [PMID 23649840, 26011545]; methylarsonous acid [PMID 23487506]; methylmercury chloride [PMID 28001369]; nickel sulfate [PMID 22714537]; panobinostat [PMID 26272509, 27188386]; parathion [PMID 22847954]; phenylmercury acetate [PMID 26272509, 27188386]; poly(amido amine) [PMID 27193728]; silicon dioxide [PMID 25895662]; temozolomide [PMID 31758290]; terbufos [PMID 22847954]; trichostatin A [PMID 24935251, 26272509, 27188386].
ROR1 is affected by valproic acid [PMID 23179753, 24383497, 24896083, 26272509, 27188386, 28001369 and 1 more]; versicolorin A [PMID 32106047]; zinc sulfate [PMID 12756304].
ROR1 is in a complex with RORA.